EC 2.7.1.11: 6-phosphofructokinase (BRENDA) (part 2 of 15)
Reaction: ATP + D-fructose 6-phosphate = ADP + D-fructose 1,6-bisphosphate

Protein (continued):
- A0A423T180 (i.e. Litopenaeus vannamei); Penaeus vannamei [Cota-Ruiz 2016]
- APE_0012 (Q9YG89); Aeropyrum pernix, Aeropyrum pernix DSM 11879 [Ronimus 2001]
- APE_0012 (Q9YG89) (hyperthermophilic crenarchaeote); Aeropyrum pernix [Hansen 2001]
- F1Q3S9, PFKM (P52784); Canis lupus familiaris [Kanai 2019b, Kanai 2019c]
- kdgK2 (D4GR05); Haloferax volcanii [Pickl 2014]
- PFK (A1XM06), PFK (A1XM07); Spinacia oleracea [Winkler 2007]
- pfk (A4I4W5); Leishmania infantum [Fernandes 2019]
- pfk (O15648); Trypanosoma brucei brucei [Fernandes 2019]
- pfk (Q4E657); Trypanosoma cruzi, Trypanosoma cruzi CL Brener [Fernandes 2019]
- pfk2 (I3DYB8) (pfk2 (I3DYB8): strain PB1, pfk2); Bacillus methanolicus, Bacillus methanolicus PB1 [Le 2017]
- PFK2 (P16862); Saccharomyces cerevisiae [Banaszak 2011]
- PFK5 (Q8VYN6), PFK3 (Q94AA4), PFK7 (Q9C5J7), PFK2 (Q9FIK0), PFK4 (Q9FKG3), PFK6 (Q9M076), PFK1 (Q9M0F9); Arabidopsis thaliana [Mustroph 2007]
- pfkA (O08308); Clostridium acetobutylicum [Ventura 2013]
- pfkA (P00512); Geobacillus stearothermophilus [Mosser 2012, Whitaker 2016]
- pfkA (P0A796); Escherichia coli, Escherichia coli K12, Escherichia coli BW25113 [Wang 1999, Wang 2001, Liu 2016, Koendjbiharie 2020]
- pfkA (P21777); Thermus thermophilus, Thermus thermophilus DSM 579 [McGresham 2014]
- pfkA (P78985); Aspergillus niger [Mesojednik 2005, Mlakar 2006]
- pfkA (P78985) (strains A158, TE22, and TE23); Aspergillus niger [Capuder 2009]
- pfkA (P90521) (PFK mRNA, PFK protein levels and PFK activity slowly decrease during development); Dictyostelium discoideum [Jagannatha Rao 1999]
- pfkA (Q2FXM8); Staphylococcus aureus, Staphylococcus aureus NCTC 8325 [Tian 2018]
- pfkA (Q8VU09) (methylotrophic bacterium); Amycolatopsis methanolica [Alves 2001]
- pfkA1 (O08333), pfkA3 (Q9FC99), pfkA2 (Q9L1L8) (pfkA1 (O08333): A3(2), strain M145; pfkA3 (Q9FC99): pfkA3 gene; A3(2), strain M145; pfkA2 (Q9L1L8): A3(2), strain M145); Streptomyces coelicolor [Borodina 2008]
- pfkB (P06999); Escherichia coli [Cabrera 2011, Ramirez-Sarmiento 2015]
- pfkC (Q5JD05); Thermococcus kodakarensis, Thermococcus kodakarensis ATCC BAA-918 [Shakir 2020]
- PFKL (P17858); Homo sapiens [Webb 2017]
- PFKM (P00511); Oryctolagus cuniculus [Banaszak 2011, Malina 2014]
- PFKM (P08237); Homo sapiens [Kloos 2014]
- PFKM (P08237), PFKL (P17858), PFKP (Q01813); Homo sapiens [Fernandes 2019]
- Pfkm (P47858); Rattus norvegicus [Ismail 2017]
- PFKM (P52784); Canis lupus familiaris [Kanai 2019a]
- PFKP (Q01813); Homo sapiens [Webb 2015, Bhise 2020, Lee 2020, Cardim Pires 2017]
- PFKP (Q01813) (platelet-type isoform); Homo sapiens [Kloos 2015]
- Pfkp (Q9WUA3) (C-type PFK); Mus musculus [Gunasekera 1999]
- Q01IL1; Oryza sativa [Mustroph 2013]
- U4MZ33; Aspergillus niger [van der Straat 2013]

Reaction and mechanism:
- ATP + beta-D-fructofuranose 6-phosphate = ADP + beta-D-fructofuranose 1,6-bisphosphate (K-type allosteric enzyme, ordered sequential mechanism at pH 6.4); Saccharomyces cerevisiae [Stellwagen 1975]
- ATP + beta-D-fructofuranose 6-phosphate = ADP + beta-D-fructofuranose 1,6-bisphosphate (allosteric regulated enzyme, ping-pong bi-bi mechanism or according to Sumi and Ui, allosteric ping-pong II mechanism); Mus musculus [Ui 1982]
- ATP + beta-D-fructofuranose 6-phosphate = ADP + beta-D-fructofuranose 1,6-bisphosphate (iso-ordered bi-bi mechanism); Trypanosoma cruzi [Aguilar 1986]
- ATP + beta-D-fructofuranose 6-phosphate = ADP + beta-D-fructofuranose 1,6-bisphosphate (mechanism); Saccharomyces cerevisiae, Geobacillus stearothermophilus [Hofmann 1982, Byrnes 1994]
- ATP + beta-D-fructofuranose 6-phosphate = ADP + beta-D-fructofuranose 1,6-bisphosphate (probably a random or compulsory-order ternary complex mechanism at pH 8.0); Bombus atratus [Leite 1988]
- ATP + beta-D-fructofuranose 6-phosphate = ADP + beta-D-fructofuranose 1,6-bisphosphate (sequential random mechanism); Musa acuminata [Surendranathan 1990]
- ATP + beta-D-fructofuranose 6-phosphate = ADP + beta-D-fructofuranose 1,6-bisphosphate (structure-oriented allosteric four-state model describing substrate and effector actions on PFK); Saccharomyces cerevisiae [Hofmann 1982]

Natural substrates and products:
- 6-phosphofructokinase is the most important element for control of glycolytic flux; Sus scrofa [Kamp 2007]
- insulin may increase the glucose consumption in human erythrocytes, through a mechanism involving Ca2+ influx, calmodulin and the detachment of 6-phosphofructose-1-kinase from the erythrocyte membrane; Homo sapiens [Zancan 2005a]
- ADP + D-fructose 1,6-bisphosphate <=> ATP + D-fructose 6-phosphate; Thermococcus kodakarensis [Shakir 2020]
- ATP + 2-dehydro-3-deoxy-D-gluconate -> ADP + 2-dehydro-3-deoxy-6-phospho-D-gluconate; Haloferax volcanii [Pickl 2014]
- ATP + D-fructose 1-phosphate -> ADP + D-fructose 1,6-bisphosphate (key enzyme of glucose metabolism); Homo sapiens [Xie 2003]
- ATP + D-fructose 6-phosphate -> ADP + D-fructose 1,6-bisphosphate; Gallus gallus, Lactiplantibacillus plantarum, Mus musculus, Thermus thermophilus, Escherichia coli, Homo sapiens, Rattus norvegicus, Saccharomyces cerevisiae, Bos taurus, Oryctolagus cuniculus, Neurospora crassa, Ovis aries, Pisum sativum, Zea mays, Klebsiella aerogenes, Dictyostelium discoideum, Lacticaseibacillus casei, Clostridium pasteurianum, Daucus carota, Glutamicibacter nicotianae, Fasciola hepatica, Arthrobacter crystallopoietes, Brassica oleracea var. gemmifera, Kluyveromyces lactis, Citrus x paradisi, Amycolatopsis methanolica, Aeropyrum pernix, Komagataella pastoris, Thermotoga maritima, Streptomyces coelicolor, Salmonella enterica subsp. enterica serovar Typhimurium, Sporolactobacillus inulinus, Sporolactobacillus inulinus Y2-8, Geobacillus stearothermophilus, Staphylococcus aureus, Staphylococcus aureus NCTC 8325, Canis lupus familiaris [Bloxham 1973, Bar 1997, Jagannatha Rao 1999, Van Praag 1999, Gunasekera 1999, Alves 2001, Hansen 2001, Kirchberger 2002, Hansen 2002, Borodina 2008, Paterson 2009, Zheng 2017, Whitaker 2016, Tian 2018, Ismail 2017, Kanai 2019a, Kanai 2019b]
- ATP + D-fructose 6-phosphate -> ADP + D-fructose 1,6-bisphosphate (50% reduction of PFK expression leads to a proportionally decrease of growth rate, glycolytic flux and lactate flux); Lactococcus lactis [Andersen 2001]
- ATP + D-fructose 6-phosphate -> ADP + D-fructose 1,6-bisphosphate (allosteric enzyme, involved in regulation of glycolytic flux); Solanum lycopersicum [Isaac 1986, Isaac 1982]
- ATP + D-fructose 6-phosphate -> ADP + D-fructose 1,6-bisphosphate (dominant rate-controlling enzyme of glucose degradation via Embden-Meyerhof pathway, involved in generation of glycolytic oscillations); Saccharomyces cerevisiae [Hofmann 1982]
- ATP + D-fructose 6-phosphate -> ADP + D-fructose 1,6-bisphosphate (first step in glycolysis); Escherichia coli, Solanum tuberosum, Solanum acaule, Solanum commersonii, Solanum megistacrolobum, Escherichia coli DF1020 [Kruger 1988]
- ATP + D-fructose 6-phosphate -> ADP + D-fructose 1,6-bisphosphate (glycolytic enzyme); Penaeus vannamei [Cota-Ruiz 2016]
- ATP + D-fructose 6-phosphate -> ADP + D-fructose 1,6-bisphosphate (importance of phosphofructokinase-M for insulin secretion); Mus musculus [Richard 2007]
- ATP + D-fructose 6-phosphate -> ADP + D-fructose 1,6-bisphosphate (important control point for glycolytic flux in the pathway from glucose to fatty acid in the lactating mammary gland, PFK is reactivated by re-feeding of starved animals); Rattus norvegicus [Hagopian 1997]
- ATP + D-fructose 6-phosphate -> ADP + D-fructose 1,6-bisphosphate (key glycolytic enzyme); Homo sapiens [Webb 2017]
- ATP + D-fructose 6-phosphate -> ADP + D-fructose 1,6-bisphosphate (key regulatory enzyme of glycolysis); Canis lupus familiaris [Kanai 2019c]
- ATP + D-fructose 6-phosphate -> ADP + D-fructose 1,6-bisphosphate (phosphofructokinase-1 is an important control point in the glycolytic pathway, it is implicated in the functions of astrocytes and neurons); Mus musculus [Zhang 2016]
- ATP + D-fructose 6-phosphate -> ADP + D-fructose 1,6-bisphosphate (the enzyme catalyzes a rate-limiting reaction in glycolysis); Homo sapiens [Lee 2020]
- ATP + D-fructose 6-phosphate -> ADP + D-fructose 1,6-bisphosphate (the enzyme is involved in glycolysis); Homo sapiens [Bhise 2020]
- ATP + D-fructose 6-phosphate -> ADP + D-fructose 1,6-bisphosphate (the enzyme is involved in the ribulose monophosphate cycle); Bacillus methanolicus, Bacillus methanolicus PB1, Bacillus methanolicus MGA3 [Le 2017]
- ATP + D-fructose 6-phosphate -> ADP + D-fructose 1,6-bisphosphate (two types of phosphofructokinase-1 (PFK-L and PFK-M) differentially regulate the glycolytic pathway in insulin-stimulated chicken skeletal muscle); Gallus gallus [Seki 2006]
- ATP + D-fructose 6-phosphate <=> ADP + D-fructose 1,6-bisphosphate; Thermococcus kodakarensis [Shakir 2020]

Substrates and products:
- structure of the ATP-bound state of phosphofructokinase determined by cryo-electron microscopy; Saccharomyces cerevisiae [Barcena 2007]
- the enzyme does also use 2-dehydro-3-deoxy-D-galactonate as substrate; Haloferax volcanii [Pickl 2014]
- 1,N6-etheno-ATP + D-fructose 6-phosphate -> 1,N6-etheno-ADP + D-fructose 1,6-bisphosphate; Gallus gallus, Mus musculus, Rattus norvegicus, Oryctolagus cuniculus [Bloxham 1973]
- 1-carboxymethyl-ATP + D-fructose 6-phosphate -> 1-carboxymethyl-ADP + D-fructose 1,6-bisphosphate (90% of activity with with ATP); Escherichia coli [Wang 2001]
- 2-amino-9-beta-D-ribofuranosylpurine 5'-triphosphate + D-fructose 6-phosphate -> 2-amino-9-beta-D-ribofuranosylpurine 5'-diphosphate + D-fructose 1,6-bisphosphate; Gallus gallus, Mus musculus, Rattus norvegicus, Oryctolagus cuniculus [Bloxham 1973]
- 6-mercapto-9-beta-D-ribofuranosylpurine 5'-triphosphate + D-fructose 6-phosphate -> 6-mercapto-9-beta-D-ribofuranosylpurine 5'-diphosphate + D-fructose 1,6-bisphosphate; Gallus gallus, Mus musculus, Rattus norvegicus, Oryctolagus cuniculus [Bloxham 1973]
- ADP + 2'-deoxyadenosine -> AMP + ?; Thermococcus kodakarensis [Shakir 2020]
- ADP + adenosine -> AMP + ?; Thermococcus kodakarensis [Shakir 2020]
- ADP + D-fructose 1,6-bisphosphate <=> ATP + D-fructose 6-phosphate; Trypanosoma cruzi, Trypanosoma brucei brucei, Leishmania infantum, Trypanosoma cruzi CL Brener [Fernandes 2019]
- ADP + D-fructose 1,6-bisphosphate <=> ATP + D-fructose 6-phosphate (for human cells, the measured K0.5(ADP)0:5 values for the reaction with ADP and D-fructose 1,6-bisphosphate exceeds the cytosolic concentrations of ADP, but as steady-state concentrations of F0.5(D-fructose 1,6-bisphosphate) are lower than the K0.5(D-fructose 1,6-bisphosphate) values, it seems likely that under steady-state conditions the reverse reaction would indeed be inefficient. However, cells can be subjected to extreme conditions of stress and nutrient deprivation and the phosphofructokinase reverse flux may be very different in non-steady state, glucose-poor conditions and Q values of 500 or above can easily be achieved if ATP or glucose-6-phosphate are (transiently) depleted); Homo sapiens [Fernandes 2019]
- ADP + D-fructose 6-phosphate <=> AMP + D-fructose 1,6-bisphosphate; Thermococcus kodakarensis [Shakir 2020]
- ADP + D-glucose -> AMP + D-glucose 6-phosphate; Thermococcus kodakarensis [Shakir 2020]
- ADP + ribose 5-phosphate -> AMP + ?; Thermococcus kodakarensis [Shakir 2020]
- ADP + thymidine -> AMP + ?; Thermococcus kodakarensis [Shakir 2020]
- AMP + D-fructose 1,6-bisphosphate <=> ADP + D-fructose 6-phosphate; Thermococcus kodakarensis [Shakir 2020]
- ATP + adenosine -> ADP + ?; Aeropyrum pernix [Hansen 2001]
- ATP + D-fructose 1-phosphate -> ADP + D-fructose 1,6-bisphosphate; Homo sapiens [Xie 2003]
- ATP + D-fructose 6-phosphate -> ADP + D-fructose 1,6-bisphosphate; Lymantria dispar, Jaculus orientalis, Bos taurus, Cyprinus carpio, Oncorhynchus mykiss, Anguilla anguilla, Cucumis sativus, Camelus dromedarius, Rattus norvegicus, Auxenochlorella pyrenoidosa, Platichthys flesus, Xenopus laevis, Gadus morhua, Solanum lycopersicum, Vigna mungo, Escherichia coli, Solanum tuberosum, Solanum acaule, Solanum commersonii, Solanum megistacrolobum, Escherichia coli DF1020, Ricinus communis, Daucus carota, Spinacia oleracea, Dunaliella marina, Monoraphidium minutum, Entamoeba histolytica, Entamoeba histolytica H200, Tetrahymena pyriformis, Trypanosoma brucei, Oryctolagus cuniculus, Ascaris suum, Ovis aries, Fasciola hepatica, Bombus atratus, Apis mellifera, Mus musculus, Crassostrea virginica, Saccharomyces cerevisiae, Bacillus sp. (in: Bacteria), Bacillus licheniformis, Lactococcus lactis, Lactococcus lactis C10, Clostridium pasteurianum, Rana temporaria, Trachemys scripta, Calliphoridae, Locusta migratoria, Aspergillus niger, Aspergillus niger B60, Klebsiella aerogenes, Gallus gallus, Homo sapiens, Sus scrofa, Capra hircus, Geobacillus stearothermophilus, Lactiplantibacillus plantarum, Streptococcus thermophilus, Lactobacillus acidophilus, Oceanimonas doudoroffii, Oceanimonas doudoroffii M1, Musa acuminata, Pseudomonas aeruginosa, Austromegabalanus psittacus, Sparus aurata, Dictyostelium discoideum, Teladorsagia circumcincta, Mycobacterium tuberculosis, Mycobacterium tuberculosis H37Rv, Aeropyrum pernix, Aeropyrum pernix DSM 11879, Methanococcus maripaludis, Thermus thermophilus, Thermus thermophilus DSM 579, Bacillus methanolicus, Bacillus methanolicus PB1, Bacillus methanolicus MGA3, Penaeus vannamei, Escherichia coli BW25113, Canis lupus familiaris [Valaitis 1992, El Hachimi 1992, Fukushima 1992, Nagashima 1989, Botha 1988, Cawood 1988a, Khoja 1987, Ozawa 1985, Kelly 1985, Sand 1981, Tellam 1981, Leaver 1981, Isaac 1986, Isaac 1982, Ashihara 1984, Kruger 1988, Knowles 1990, Wong 1987, Garland 1980, Hausler 1989a, Hausler 1989b, Kombrink 1982, Botha 1990, Reeves 1974, Royt 1981]

References:
[Bloxham 1973] Bloxham, D.P.; Lardy, H.A. Phosphofructokinase (1973), The Enzymes, 3rd Ed. (Boyer, P. D. , ed. ), 8, 239-278.
[Valaitis 1992] Valaitis, A.P.; Kemp, R.G. Molecular characterization of 6-phosphofructo-1-kinase purified from Lymantria dispar (1992), Insect Biochem. Mol. Biol., 22, 481-489.
[El Hachimi 1992] El Hachimi, Z.; Tihane, H.; Boissonnet, G.; Benjouad, A.; Desmadril, M.; Yon, J.M. Comparison of muscle phosphofructokinase from euthermic and hibernating Jaculus orientalis: Purification and determination of the quaternary structure (1992), Comp. Biochem. Physiol. B, 102, 507-513.
[Fukushima 1992] Fukushima, E.; Sugiya, H. Purification and characterization of phosphofructokinase in bovine parotid gland (1992), Int. J. Biochem., 24, 1307-1314.
[Nagashima 1989] Nagashima, K.; Nakagawa, T.; Nagayama, F. Properties of phosphofructokinase from carp, eel and rainbow trout liver (1989), Nippon Suisan Gakkaishi, 55, 897-903.
[Botha 1988] Botha, F.C.; Cawood, M.C.; Small, J.G.C. Kinetic properties of the ATP-dependent phosphofructokinase isoenzymes from cucumber seeds (1988), Plant Cell Physiol., 29, 415-421.
[Cawood 1988a] Cawood, M.C.; Botha, F.C.; Small, J.G.C. Molecular properties of the ATP:D-fructose-6-phosphate 1-phosphotransferase isoenzymes from Cucumis sativus (1988), Plant Cell Physiol., 29, 195-199.
[Khoja 1987] Khoja, S.M.; Rizk, A.M.; Abulgasim, A.O. The purification, characterization and regulatory properties of liver phosphofructokinase in the Arabian one-humped camel (Camelus dromedarius) (1987), Comp. Biochem. Physiol. B, 87, 335-340.
[Aguilar 1986] Aguilar, Z.; Urbina, J.A. The phosphofructokinase of Trypanosoma (Schizotrypanum) cruzi: purification and kinetic mechanism (1986), Mol. Biochem. Parasitol., 21, 103-111.
[Ozawa 1985] Ozawa, K. Purification and kinetic properties of phosphofructokinase from dental pulps of rat incisors (1985), Arch. Oral Biol., 30, 577-582.
[Kelly 1985] Kelly, G.J.; Mukherjee, U.; Holtum, J.A.M.; Latzko, E. Purification, kinetics and regulatory properties of phosphofructokinase from Chlorella pyrenoidosa (1985), Plant Cell Physiol., 26, 301-307.
[Sand 1981] Sand, O. Kinetic properties of phosphofructokinase from the flounder (Platichtys flesus L.) (1981), Comp. Biochem. Physiol. B, 69, 435-443.
[Tellam 1981] Tellam, R.; Freiden, C. The purification and properties of frog skeletal muscle phosphofructokinase (1981), Comp. Biochem. Physiol. B, 69, 517-522.
[Leaver 1981] Leaver, J.; Burt, J.R. Purification and properties of phosphofructokinase from cod (Gadhus morhu) muscle (1981), Comp. Biochem. Physiol. B, 69, 127-132.
[Isaac 1986] Isaac, J.E.; Rhodes, M.J.C. Phosphofructokinase from Lycopersicon esculentum fruits-I. Kinetic properties in relation to its substrates (1986), Phytochemistry, 25, 339-343.
[Isaac 1982] Isaac, J.E.; Rhodes, M.J.C. Purification and properties of phosphofructokinase from fruits of Lycopersicon esculentum (1982), Phytochemistry, 21, 1553-1556.
[Ashihara 1984] Ashihara, H.; Stupavska, S. Comparison of activities and properties of pyrophosphate- and adenosine triphosphate-dependent phosphofructokinases of black gram (Phaseolus mungo) seeds (1984), J. Plant Physiol., 116, 241-252.
[Kruger 1988] Kruger, N.J.; Hammond, J.B.W.; Burrell, M.M. Molecular characterization of four forms of phosphofructokinase purified from potato tuber (1988), Arch. Biochem. Biophys., 267, 690-700.
[Knowles 1990] Knowles, V.L.; Greyson, M.F.; Dennis, D.T. Characterization of ATP-dependnet fructose 6-phosphate 1-phosphotransferase isozymes from leaf and endosperm tissues of Ricinus communis (1990), Plant Physiol., 92, 155-159.
[Wong 1987] Wong, J.H.; Yee, B.C.; Buchanan, B.B. A novel type of phosphofructokinase from plants (1987), J. Biol. Chem., 262, 3185-3191.
[Surendranathan 1990] Surendranathan, K.K.; Iyer, M.G.; Nair, P.M. Characterization of a monomeric phosphofructokinase from banana-role of magnesium on its regulation (1990), Plant Sci., 72, 27-35.
[Garland 1980] Garland, W.J.; Dennis, D.T. Plastid and cytosolic phosphofructokinase from the developing endosperm of Ricinus communis. I. Separation, purification, and initial characterization of the isozymes (1980), Arch. Biochem. Biophys., 204, 302-309.
[Hausler 1989a] Hausler, R.E.; Holtum, J.A.M.; Latzko, E. Cytosolic phosphofructokinase from spinach leaves: 1. Purification and regulation by magnesium and phosphate (1989), Plant Physiol., 90, 1498-1505.
[Hausler 1989b] Hausler, R.E.; Holtum, J.A.M.; Latzko, E. Cytosolic phosphofructokinase from spinach leaves: 2. The roles of magnesium and ATP (1989), Plant Physiol., 90, 1506-1512.
[Kombrink 1982] Kombrink, E.; Wober, G. Chloroplast phosphofructokinase in the green alga, Dunaliella marina: partial purification and kinetic and regulatory properties (1982), Arch. Biochem. Biophys., 213, 602-619.
[Botha 1990] Botha, F.C.; Turpin, D.H. Molecular, kinetic, and immunological properties of the 6-phosphofructokinase from the green alga Selenastrum minutum (1990), Plant Physiol., 93, 871-879.
[Reeves 1974] Reeves, R.E.; South, D.J.; Blytt, H.J.; Warren, L.G. Pyrophosphate:D-fructose 6-phosphate 1-phosphotransferase. A new enzyme with the glycolytic function of 6-phosphofructokinase (1974), J. Biol. Chem., 249, 7737-7741.
[Royt 1981] Royt, P.W. Partial characterization and inactivation of membrane-bound phosphofructokinase from Tetrahymena pyriformis (1981), Biochim. Biophys. Acta, 657, 138-152.
[Leite 1988] Leite, A.; Neto, J.A.; Leyton, J.F.; Crivellaro, O.; El-Dorry, H.A. Phosphofructokinase from bumblebee flight muscle. Molecular and catalytic properties and role of the enzyme in regulation of the fructose 6-phosphate/fructose 1,6-bisphosphate cycle (1988), J. Biol. Chem., 263, 17527-17533.
[Ui 1982] Ui, M.; Sumi, T. Phosphofructokinase from Ehrlich ascites tumor (1982), Methods Enzymol., 90, 35-38.
[Hofmann 1982] Hofmann, E.; Kopperschläger, G. Phosphofructokinase from yeast (1982), Methods Enzymol., 90, 49-60.
[Stellwagen 1975] Stellwagen, E.; Wilgus, H. Phosphofructokinase from rabbit skeletal muscle (1975), Methods Enzymol., 42C, 78-85.
[Byrnes 1994] Byrnes, M.; Zhu, X.; Younathan, E.S.; Chang, S.H. Kinetic characteristics of phosphofructokinase from Bacillus stearothermophilus: MgATP nonallosterically inhibits the enzyme (1994), Biochemistry, 33, 3424-3431.
[Bar 1997] Bar, J.; Schellenberger, W.; Kopperschlager, G. Purification and characterization of phosphofructokinase from the yeast Kluyveromyces lactis (1997), Yeast, 13, 1309-1317.
[Jagannatha Rao 1999] Jagannatha Rao, G.S.; Cook, P.F.; Harris, B.G. Kinetic characterization of a T-state of Ascaris suum phosphofructokinase with heterotropic negative cooperativity by ATP eliminated (1999), Arch. Biochem. Biophys., 365, 335-343.
[Van Praag 1999] Van Praag, E.; Zehavi, U.; Goren, R. Kinetic properties of ATP-dependent phosphofructokinase from grapefruit juice sacs: effect of TCA cycle intermediates (1999), Biochem. Mol. Biol. Int., 47, 749-756.
[Gunasekera 1999] Gunasekera, D.; Kemp, R.G. Cloning, sequencing, expression, and purification of the C isozyme of mouse phosphofructokinase (1999), Protein Expr. Purif., 16, 448-453.
[Alves 2001] Alves, A.M.; Euverink, G.J.; Santos, H.; Dijkhuizen, L. Different physiological roles of ATP- and PP(i)-dependent phosphofructokinase isoenzymes in the methylotrophic actinomycete Amycolatopsis methanolica (2001), J. Bacteriol., 183, 7231-7240.
[Hansen 2001] Hansen, T.; Schonheit, P. Sequence, expression, and characterization of the first archaeal ATP-dependent 6-phosphofructokinase, a non-allosteric enzyme related to the phosphofructokinase-B sugar kinase family, from the hyperthermophilic crenarchaeote Aeropyrum pernix (2001), Arch. Microbiol., 177, 62-69.
[Kirchberger 2002] Kirchberger, J.; Bar, J.; Schellenberger, W.; Dihazi, H.; Kopperschlager, G. 6-phosphofructokinase from Pichia pastoris: purification, kinetic and molecular characterization of the enzyme (2002), Yeast, 19, 933-947.
[Hansen 2002] Hansen, T.; Musfeldt, M.; Schonheit, P. ATP-dependent 6-phosphofructokinase from the hyperthermophilic bacterium Thermotoga maritima: characterization of an extremely thermophilic, allosterically regulated enzyme (2002), Arch. Microbiol., 177, 401-409.
[Hagopian 1997] Hagopian, K.; Munday, M.R. The role of pyruvate dehydrogenase, phosphofructo-1-kinase and acetyl-CoA carboxylase in the regulation of fatty acid synthesis in the lactating rat mammary gland during the starved to re-fed transition (1997), Biochim. Biophys. Acta, 1336, 474-484.
[Wang 1999] Wang, X.; Kemp, R.G. Identification of residues of Escherichia coli phosphofructokinase that contribute to nucleotide binding and specificity (1999), Biochemistry, 38, 4313-4318.
[Andersen 2001] Andersen, H.W.; Solem, C.; Hammer, K.; Jensen, P.R. Twofold reduction of phosphofructokinase activity in Lactococcus lactis results in strong decreases in growth rate and in glycolytic flux (2001), J. Bacteriol., 183, 3458-3467.
[Wang 2001] Wang, X.; Kemp, R.G. Reaction path of phosphofructo-1-kinase is altered by mutagenesis and alternative substrates (2001), Biochemistry, 40, 3938-3942.
[Xie 2003] Xie, P.; Liu, M.L.; Gu, Y.P.; Lu, J.; Xu, X.; Zeng, W.M.; Song, H.P. Oestrogen improves glucose metabolism and insulin signal transduction in HepG2 cells (2003), Clin. Exp. Pharmacol. Physiol., 30, 643-648.
[Mesojednik 2005] Mesojednik, S.; Legisa, M. Posttranslational modification of 6-phosphofructo-1-kinase in Aspergillus niger (2005), Appl. Environ. Microbiol., 71, 1425-1432.
[Mlakar 2006] Mlakar, T.; Legisa, M. citrate inhibition-resistant form of 6-phosphofructo-1-kinase from Aspergillus niger (2006), Appl. Environ. Microbiol., 72, 4515-4521.
[Seki 2006] Seki, Y.; Sato, K.; Kono, T.; Akiba, Y. Two types of phosphofructokinase-1 differentially regulate the glycolytic pathway in insulin-stimulated chicken skeletal muscle (2006), Comp. Biochem. Physiol. B, 143B, 344-350.
[Winkler 2007] Winkler, C.; Delvos, B.; Martin, W.; Henze, K. Purification, microsequencing and cloning of spinach ATP-dependent phosphofructokinase link sequence and function for the plant enzyme (2007), FEBS J., 274, 429-438.
[Mustroph 2007] Mustroph, A.; Sonnewald, U.; Biemelt, S. Characterisation of the ATP-dependent phosphofructokinase gene family from Arabidopsis thaliana (2007), FEBS Lett., 581, 2401-2410.
[Barcena 2007] Barcena, M.; Radermacher, M.; Baer, J.; Kopperschlaeger, G.; Ruiz, T. The structure of the ATP-bound state of S. cerevisiae phosphofructokinase determined by cryo-electron microscopy (2007), J. Struct. Biol., 159, 135-143.
[Zancan 2005a] Zancan, P.; Sola-Penna, M. Calcium influx: a possible role for insulin modulation of intracellular distribution and activity of 6-phosphofructo-1-kinase in human erythrocytes (2005), Mol. Genet. Metab., 86, 392-400.
[Kamp 2007] Kamp, G.; Schmidt, H.; Stypa, H.; Feiden, S.; Mahling, C.; Wegener, G. Regulatory properties of 6-phosphofructokinase and control of glycolysis in boar spermatozoa (2007), Reproduction, 133, 29-40.
[Richard 2007] Richard, A.M.; Webb, D.L.; Goodman, J.M.; Schultz, V.; Flanagan, J.N.; Getty-Kaushik, L.; Deeney, J.T.; Yaney, G.C.; Dunaway, G.A.; Berggren, P.O.; Tornheim, K. Tissue-dependent loss of phosphofructokinase-M in mice with interrupted activity of the distal promoter: impairment in insulin secretion (2007), Am. J. Physiol. Endocrinol. Metab., 293, E794-E801.
[Borodina 2008] Borodina, I.; Siebring, J.; Zhang, J.; Smith, C.P.; van Keulen, G.; Dijkhuizen, L.; Nielsen, J. Antibiotic overproduction in Streptomyces coelicolor A3 2 mediated by phosphofructokinase deletion (2008), J. Biol. Chem., 283, 25186-25199.
[Capuder 2009] Capuder, M.; Solar, T.; Bencina, M.; Legisa, M. Highly active, citrate inhibition resistant form of Aspergillus niger 6-phosphofructo-1-kinase encoded by a modified pfkA gene (2009), J. Biotechnol., 144, 51-57.
[Paterson 2009] Paterson, G.K.; Cone, D.B.; Peters, S.E.; Maskell, D.J. Redundancy in the requirement for the glycolytic enzymes phosphofructokinase (Pfk) 1 and 2 in the in vivo fitness of Salmonella enterica serovar Typhimurium (2009), Microb. Pathog., 46, 261-265.
[Mosser 2012] Mosser, R.; Reddy, M.; Bruning, J.; Sacchettini, J.; Reinhart, G. Structure of the apo form of Bacillus stearothermophilus phosphofructokinase (2012), Biochemistry, 51, 769-775.
[Cabrera 2011] Cabrera, R.; Baez, M.; Pereira, H.M.; Caniuguir, A.; Garratt, R.C.; Babul, J. The crystal complex of phosphofructokinase-2 of Escherichia coli with fructose-6-phosphate: Kinetic and structural analysis of the allosteric ATP inhibition (2011), J. Biol. Chem., 286, 5774-5783.
[Banaszak 2011] Banaszak, K.; Mechin, I.; Obmolova, G.; Oldham, M.; Chang, S.H.; Ruiz, T.; Radermacher, M.; Kopperschlaeger, G.; Rypniewski, W. The crystal structures of eukaryotic phosphofructokinases from bakers yeast and rabbit skeletal muscle (2011), J. Mol. Biol., 407, 284-297.
[Ronimus 2001] Ronimus, R.S.; Kawarabayasi, Y.; Kikuchi, H.; Morgan, H.W. Cloning, expression and characterisation of a Family B ATP-dependent phosphofructokinase activity from the hyperthermophilic crenarachaeon Aeropyrum pernix (2001), FEMS Microbiol. Lett., 202, 85-90.
[Kloos 2014] Kloos, M.; Brüser, A.; Kirchberger, J.; Schöneberg, T.; Sträter, N. Crystallization and preliminary crystallographic analysis of human muscle phosphofructokinase, the main regulator of glycolysis (2014), Acta Crystallogr. Sect. F, 70, 578-582.
[van der Straat 2013] van der Straat, L.; Tamayo-Ramos, J.; Schonewille, T.; de Graaff, L. Overexpression of a modified 6-phosphofructo-1-kinase results in an increased itaconic acid productivity in Aspergillus niger (2013), AMB Express, 3, 1-19.
[Malina 2014] Malina, A.; Bryant, S.K.; Chang, S.H.; Waldrop, G.L.; Gilman, S.D. Capillary electrophoresis-based assay of phosphofructokinase-1 (2014), Anal. Biochem., 447, 1-5.
[Ventura 2013] Ventura, J.R.; Hu, H.; Jahng, D. Enhanced butanol production in Clostridium acetobutylicum ATCC 824 by double overexpression of 6-phosphofructokinase and pyruvate kinase genes (2013), Appl. Microbiol. Biotechnol., 97, 7505-7516.
[Kloos 2015] Kloos, M.; Brueser, A.; Kirchberger, J.; Schoeneberg, T.; Straeter, N. Crystal structure of human platelet phosphofructokinase-1 locked in an activated conformation (2015), Biochem. J., 469, 421-432.
[McGresham 2014] McGresham, M.S.; Lovingshimer, M.; Reinhart, G.D. Allosteric regulation in phosphofructokinase from the extreme thermophile Thermus thermophilus (2014), Biochemistry, 53, 270-278.
[Ramirez-Sarmiento 2015] Ramirez-Sarmiento, C.A.; Baez, M.; Zamora, R.A.; Balasubramaniam, D.; Babul, J.; Komives, E.A.; Guixe, V. The folding unit of phosphofructokinase-2 as defined by the biophysical properties of a monomeric mutant (2015), Biophys. J., 108, 2350-2361.
[Pickl 2014] Pickl, A.; Johnsen, U.; Archer, R.; Schönheit, P. Identification and characterization of 2-keto-3-deoxygluconate kinase and 2-keto-3-deoxygalactonate kinase in the haloarchaeon Haloferax volcanii (2014), FEMS Microbiol. Lett., 361, 76-83.
[Mustroph 2013] Mustroph, A.; Stock, J.; Hess, N.; Aldous, S.; Dreilich, A.; Grimm, B. Characterization of the phosphofructokinase gene family in rice and its expression under oxygen deficiency stress (2013), Front. Plant Sci., 4, 125.
[Webb 2015] Webb, B.A.; Forouhar, F.; Szu, F.E.; Seetharaman, J.; Tong, L.; Barber, D.L. Structures of human phosphofructokinase-1 and atomic basis of cancer-associated mutations (2015), Nature, 523, 111-114.
[Le 2017] Le, S.B.; Heggeset, T.M.B.; Haugen, T.; Naerdal, I.; Brautaset, T. 6-Phosphofructokinase and ribulose-5-phosphate 3-epimerase in methylotrophic Bacillus methanolicus ribulose monophosphate cycle (2017), Appl. Microbiol. Biotechnol., 101, 4185-4200 .
[Zheng 2017] Zheng, L.; Liu, M.; Sun, J.; Wu, B.; He, B. Sodium ions activated phosphofructokinase leading to enhanced D-lactic acid production by Sporolactobacillus inulinus using sodium hydroxide as a neutralizing agent (2017), Appl. Microbiol. Biotechnol., 101, 3677-3687 .
[Whitaker 2016] Whitaker, A.; Reinhart, G. The effect of introducing small cavities on the allosteric inhibition of phosphofructokinase from Bacillus stearothermophilus (2016), Arch. Biochem. Biophys., 607, 1-6 .
[Fernandes 2019] Fernandes, P.; Kinkead, J.; McNae, I.; Bringaud, F.; Michels, P.; Walkinshaw, M. The kinetic characteristics of human and trypanosomatid phosphofructokinases for the reverse reaction (2019), Biochem. J., 476, 179-191 .
[Tian 2018] Tian, T.; Wang, C.; Wu, M.; Zhang, X.; Zang, J. Structural insights into the regulation of Staphylococcus aureus phosphofructokinase by tetramer-dimer conversion (2018), Biochemistry, 57, 4252-4262 .
[Ismail 2017] Ismail, R.; Ul Hussain, M. The up regulation of phosphofructokinase1 (PFK1) protein during chemically induced hypoxia is mediated by the hypoxia-responsive internal ribosome entry site (IRES) element, present in its untranslated region (2017), Biochimie, 139, 38-45 .
[Liu 2016] Liu, S.; Kang, P.; Cui, Z.; Wang, Z.; Chen, T. Increased riboflavin production by knockout of 6-phosphofructokinase I and blocking the Entner-Doudoroff pathway in Escherichia coli (2016), Biotechnol. Lett., 38, 1307-1314 .
[Cota-Ruiz 2016] Cota-Ruiz, K.; Leyva-Carrillo, L.; Peregrino-Uriarte, A.B.; Valenzuela-Soto, E.M.; Gollas-Galvan, T.; Gomez-Jimenez, S.; Hernandez, J.; Yepiz-Plascencia, G. Role of HIF-1 on phosphofructokinase and fructose 1,6-bisphosphatase expression during hypoxia in the white shrimp Litopenaeus vannamei (2016), Comp. Biochem. Physiol. A, 198, 1-7 .
[Bhise 2020] Bhise, S.; Rao, J.; Hegde, M.; Katyare, S. Type 2 diabetes differentially affects the substrate saturation kinetic attributes of erythrocyte hexokinase and phosphofructokinase (2020), FEBS Lett., 594, 240-250 .
[Lee 2020] Lee, J.; Shao, F.; Ling, J.; Lu, S.; Liu, R.; Du, L.; Chung, J.; Koh, S.; Leem, S.; Shao, J.; Xing, D.; An, Z.; Lu, Z. Phosphofructokinase 1 platelet isoform promotes beta-catenin transactivation for tumor development (2020), Front. Oncol., 10, 211 .
[Kanai 2019a] Kanai, S.; Shimada, T.; Narita, T.; Okabayashi, K. Regulation of canine skeletal muscle phosphofructokinase-1 by adenine nucleotides (2019), Int. J. Appl. Res. Vet. Med., 17, 10-16 .
[Koendjbiharie 2020] Koendjbiharie, J.G.; Hon, S.; Pabst, M.; Hooftman, R.; Stevenson, D.M.; Cui, J.; Amador-Noguez, D.; Lynd, L.R.; Olson, D.G.; van Kranenburg, R. The pentose phosphate pathway of cellulolytic clostridia relies on 6-phosphofructokinase instead of transaldolase (2020), J. Biol. Chem., 295, 1867-1878 .
[Shakir 2020] Shakir, N.; Bibi, T.; Aslam, M.; Rashid, N. Biochemical characterization of a highly active ADP-dependent phosphofructokinase from Thermococcus kodakarensis (2020), J. Biosci. Bioeng., 129, 6-15 .
[Webb 2017] Webb, B.A.; Dosey, A.M.; Wittmann, T.; Kollman, J.M.; Barber, D.L. The glycolytic enzyme phosphofructokinase-1 assembles into filaments (2017), J. Cell Biol., 216, 2305-2313 .
[Cardim Pires 2017] Cardim Pires, T.R.; Albanese, J.M.; Schwab, M.; Marette, A.; Carvalho, R.S.; Sola-Penna, M.; Zancan, P. Phosphofructokinase-P modulates P44/42 MAPK levels in HeLa Cells (2017), J. Cell. Biochem., 118, 1216-1226 .
[Kanai 2019b] Kanai, S.; Shimada, T.; Narita, T.; Okabayashi, K. Phosphofructokinase-1 and fructose bisphosphatase-1 in canine liver and kidney (2019), J. Vet. Med. Sci., 81, 1515-1521 .
[Kanai 2019c] Kanai, S.; Shimada, T.; Narita, T.; Okabayashi, K. Phosphofructokinase-1 subunit composition and activity in the skeletal muscle, liver, and brain of dogs (2019), J. Vet. Med. Sci., 81, 712-716 .
[Zhang 2016] Zhang, F.; Qian, X.; Qin, C.; Lin, Y.; Wu, H.; Chang, L.; Luo, C.; Zhu, D. Phosphofructokinase-1 negatively regulates neurogenesis from neural stem cells (2016), Neurosci. Bull., 32, 205-216 .